5-hydroxytryptamine 4 receptor (gene 5htr4, UniProt Q8MI07, BMDBP02210)

Organism: Bos taurus
Type: enzyme
General function: Involved in receptor activity

Associated metabolites
Serotonin